BioModels BIOMD0000001001: Strasen2018 - TGFb SMAD Signalling Class 4

Organism: Homo sapiens
Publication: PMID 29371237
Annotated as: GO:0007179, GO:0038105

Simulating Class 4 signalling

Compartments: cyt (size 2) NCIT:C13226; nuc (size 1) NCIT:C13197

Species
- TGFb_TGFR1_surface [cyt]: symbol TGFb_R1_surface; initial 7.37485; UniProt P01137 TGFB1; UniProt P36897 TGFBR1; GO:0070021; NCIT:C13376
- TGFb_TGFR2_surface [cyt]: symbol TGFb_R2_surface; initial 2.84858; UniProt P01137 TGFB1; UniProt P37173 TGFBR2; GO:0070021; NCIT:C13376
- TGFb_TGFR1_endo [cyt]: symbol TGFb_R1_endo; initial 17.1317; UniProt P36897 TGFBR1; UniProt P01137 TGFB1; GO:0016197; GO:0070021
- TGFb_TGFR2_endo [cyt]: symbol TGFb_R2_endo; initial 21.6329; UniProt P01137 TGFB1; UniProt P37173 TGFBR2; GO:0070021; GO:0016197
- TGFb [cyt]: initial 100; UniProt P01137 TGFB1
- TGFb_In [cyt]: initial 0; UniProt P01137 TGFB1; GO:0016197
- Active_TGFR2 [cyt]: symbol Active_R2; initial 0; UniProt P37173 TGFBR2; NCIT:C45329
- Active_TGFb-TGFR1-TGFR2 [cyt]: symbol Active_Rec; initial 0; UniProt P37173 TGFBR2; UniProt P01137 TGFB1; UniProt P36897 TGFBR1; NCIT:C45329
- Active_TGFb-TGFR1-TGFR2_endo [cyt]: symbol Active_Rec_endo; initial 0; UniProt P01137 TGFB1; UniProt P37173 TGFBR2; UniProt P36897 TGFBR1; GO:0016197; NCIT:C45329
- Inactive_TGFb-TGFR1-TGFR2 [cyt]: symbol Inactive_Rec; initial 0; UniProt P36897 TGFBR1; UniProt P01137 TGFB1; UniProt P37173 TGFBR2; NCIT:C154407
- pSMAD2_c [cyt]: symbol pS2_c; initial 0; UniProt Q15796 SMAD2; PR:000037070; NCIT:C13226
- SMAD2_c [cyt]: symbol S2_c; initial 983.877; UniProt Q15796 SMAD2; NCIT:C13226
- SMAD4_c [cyt]: symbol S4_c; initial 321.755; UniProt Q13485 SMAD4; NCIT:C13226
- pS2_pS2_S4_c [cyt]: initial 0; UniProt Q13485 SMAD4; UniProt Q15796 SMAD2; NCIT:C13226; PR:000037070
- pS2_pS2_pS2_c [cyt]: initial 0; UniProt Q15796 SMAD2; GO:0070206; NCIT:C13226; PR:000037070
- SMAD7_mRNA [cyt]: symbol Smad7mRNA; initial 0.0299845; UniProt O15105 SMAD7
- SMAD7_mRNA1 [nuc]: symbol Smad7mRNA1; initial 0.195085; UniProt O15105 SMAD7
- SMAD7 [cyt]: symbol S7; initial 5.60247; UniProt O15105 SMAD7
- pSMAD2_n [nuc]: symbol pS2_n; initial 0; UniProt Q15796 SMAD2; PR:000037070; NCIT:C13197
- pS2_pS2_S4_n [nuc]: initial 0; UniProt Q15796 SMAD2; UniProt Q13485 SMAD4; PR:000037070; NCIT:C13197
- pS2_pS2_pS2_n [nuc]: initial 0; UniProt Q15796 SMAD2; PR:000037070; NCIT:C13197
- SMAD2_n [nuc]: symbol S2_n; initial 331.255; UniProt Q15796 SMAD2; NCIT:C13197
- SMAD4_n [nuc]: symbol S4_n; initial 67.7834; UniProt Q13485 SMAD4; NCIT:C13197

Reactions
1. reaction1: TGFb [cyt] => (nothing)
   modifier: TGFb_TGFR2_surface [cyt] (raises the rate)
   rate = cyt * Function_for_reaction1(TGFb, TGFb_R2_surface, k_medium, kf_R2_activation)
   NCIT:C20139
2. reaction2: TGFb_TGFR2_surface [cyt] => (nothing)
   modifier: TGFb [cyt] (raises the rate)
   rate = cyt * Function_for_reaction2(TGFb, TGFb_R2_surface, kf_R2_activation)
   GO:0001881
3. reaction3: (nothing) => Active_TGFR2 [cyt]
   modifiers: TGFb [cyt] (raises the rate), TGFb_TGFR2_surface [cyt] (raises the rate)
   rate = cyt * Function_for_reaction3(TGFb, TGFb_R2_surface, kf_R2_activation)
   NCIT:C40702
4. reaction4: Active_TGFR2 [cyt] => (nothing)
   rate = cyt * Function_for_reaction4(Active_R2, index_kb_R2, kf_R2_activation)
   GO:0032801
5. reaction5: (nothing) => TGFb_TGFR2_surface [cyt]
   modifier: Active_TGFR2 [cyt] (raises the rate)
   rate = cyt * Function_for_reaction5(Active_R2, index_kb_R2, kf_R2_activation)
   GO:0034394
6. reaction6: (nothing) => TGFb [cyt]
   modifier: Active_TGFR2 [cyt] (raises the rate)
   rate = cyt * Function_for_reaction6(Active_R2, index_kb_R2, k_medium, kf_R2_activation)
7. reaction7: TGFb_TGFR1_surface [cyt] + Active_TGFR2 [cyt] => Active_TGFb-TGFR1-TGFR2 [cyt]
   rate = cyt * kf_R1_activation * TGFb_R1_surface * Active_R2
8. reaction8: Active_TGFb-TGFR1-TGFR2 [cyt] => TGFb_TGFR1_surface [cyt] + Active_TGFR2 [cyt]
   rate = cyt * Function_for_reaction8(Active_Rec, index_kb_R1, kf_R1_activation)
9. reaction9: Active_TGFb-TGFR1-TGFR2_endo [cyt] => TGFb_TGFR1_endo [cyt] + TGFb_In [cyt]
   rate = cyt * kdeg_R2 * Active_Rec_endo
   GO:0001881
10. reaction10: Active_TGFb-TGFR1-TGFR2_endo [cyt] => TGFb_TGFR2_endo [cyt] + TGFb_In [cyt]
   rate = cyt * kdeg_R1 * Active_Rec_endo
   GO:0001881
11. reaction11: Active_TGFb-TGFR1-TGFR2_endo [cyt] => TGFb_TGFR1_endo [cyt] + TGFb_TGFR2_endo [cyt]
   rate = cyt * kin_deg_Ligand * Active_Rec_endo
   GO:0001881
12. reaction12: TGFb_TGFR1_endo [cyt] => (nothing)
   rate = cyt * kdeg_R1 * TGFb_R1_endo
13. reaction13: TGFb_TGFR2_endo [cyt] => (nothing)
   rate = cyt * kdeg_R2 * TGFb_R2_endo
14. reaction14: Active_TGFb-TGFR1-TGFR2 [cyt] + SMAD7 [cyt] => Inactive_TGFb-TGFR1-TGFR2 [cyt]
   rate = cyt * kf_Seq_S7_Rec * Active_Rec * S7
15. reaction15: Inactive_TGFb-TGFR1-TGFR2 [cyt] => Active_TGFb-TGFR1-TGFR2 [cyt] + SMAD7 [cyt]
   rate = cyt * Function_for_reaction15(Inactive_Rec, index_seq_kb, kf_Seq_S7_Rec)
   GO:0001881
16. reaction16: Inactive_TGFb-TGFR1-TGFR2 [cyt] => TGFb_TGFR1_endo [cyt] + TGFb_TGFR2_endo [cyt] + SMAD7 [cyt]
   rate = cyt * Function_for_reaction16(Inactive_Rec, index_induced_ligand_deg, kin_deg_Ligand)
   GO:0001881
17. reaction17: Inactive_TGFb-TGFR1-TGFR2 [cyt] => TGFb_TGFR1_endo [cyt] + TGFb_In [cyt] + SMAD7 [cyt]
   rate = cyt * Function_for_reaction17(Inactive_Rec, index_induced_R2_deg, kdeg_R2)
   GO:0001881
18. reaction18: TGFb_TGFR1_surface [cyt] => TGFb_TGFR1_endo [cyt]
   rate = cyt * k_in_R1_C4 * TGFb_R1_surface
   GO:0048227
19. reaction19: TGFb_TGFR2_surface [cyt] => TGFb_TGFR2_endo [cyt]
   rate = cyt * k_in_R2_C4 * TGFb_R2_surface
   GO:0048227
20. reaction20: TGFb_TGFR1_endo [cyt] => TGFb_TGFR1_surface [cyt]
   rate = cyt * Function_for_reaction20_1(TGFb_R1_endo, index_k_out_1_relative_speed_C4, k_in_R1_C4)
   GO:1990126
21. reaction21: TGFb_TGFR2_endo [cyt] => TGFb_TGFR2_surface [cyt]
   rate = cyt * Function_for_reaction21_1(TGFb_R2_endo, index_k_out_2_relative_speed_C4, k_in_R2_C4)
   GO:1990126
22. reaction22: Active_TGFb-TGFR1-TGFR2 [cyt] => Active_TGFb-TGFR1-TGFR2_endo [cyt]
   rate = cyt * Function_for_reaction22_1(Active_Rec, index_active_Rec_internalize_C4, k_in_R1_C4)
   GO:0048227
23. reaction23: Active_TGFb-TGFR1-TGFR2_endo [cyt] => TGFb_TGFR1_endo [cyt] + TGFb_TGFR2_endo [cyt] + TGFb_In [cyt]
   rate = cyt * k_disso_Active_Rec * Active_Rec_endo
   GO:0001881
24. reaction24: TGFb_In [cyt] => (nothing)
   rate = cyt * kin_deg_Ligand * TGFb_In
25. reaction25: TGFb [cyt] => (nothing)
   rate = cyt * kout_deg_Ligand_100pM * TGFb
26. reaction26: SMAD2_c [cyt] => pSMAD2_c [cyt]
   modifier: Active_TGFb-TGFR1-TGFR2_endo [cyt] (raises the rate)
   rate = cyt * Function_for_reaction26(Active_Rec_endo, S2_c, k_phosphorylation)
27. reaction27: 2 pSMAD2_c [cyt] + SMAD4_c [cyt] => pS2_pS2_S4_c [cyt]
   rate = cyt * kf_trimmer * pS2_c^2 * S4_c
   GO:0070208
28. reaction28: pS2_pS2_S4_c [cyt] => 2 pSMAD2_c [cyt] + SMAD4_c [cyt]
   rate = cyt * kb_trimmer * pS2_pS2_S4_c
29. reaction29: 2 pSMAD2_n [nuc] + SMAD4_n [nuc] => pS2_pS2_S4_n [nuc]
   rate = nuc * kf_trimmer * pS2_n^2 * S4_n
   GO:0070208
30. reaction30: pS2_pS2_S4_n [nuc] => 2 pSMAD2_n [nuc] + SMAD4_n [nuc]
   rate = nuc * kb_trimmer * pS2_pS2_S4_n
31. reaction31: 3 pSMAD2_c [cyt] => pS2_pS2_pS2_c [cyt]
   rate = cyt * Function_for_reaction31_2(index_kf_homotrimer, kf_trimmer, pS2_c)
   GO:0070207
32. reaction32: pS2_pS2_pS2_c [cyt] => 3 pSMAD2_c [cyt]
   rate = cyt * Function_for_reaction32_3(index_kb_homotrimer, kb_trimmer, pS2_pS2_pS2_c)
   GO:0070207
33. reaction33: 3 pSMAD2_n [nuc] => pS2_pS2_pS2_n [nuc]
   rate = nuc * Function_for_reaction33_2(index_kf_homotrimer, kf_trimmer, pS2_n)
34. reaction34: pS2_pS2_pS2_n [nuc] => 3 pSMAD2_n [nuc]
   rate = nuc * Function_for_reaction34_2(index_kb_homotrimer, kb_trimmer, pS2_pS2_pS2_n)
35. reaction35: SMAD2_c [cyt] => SMAD2_n [nuc]
   rate = Function_for_reaction35_2(S2_c, S2_import_to_nuc_C4, cyt)
   GO:0006606
36. reaction36: SMAD2_n [nuc] => SMAD2_c [cyt]
   rate = Function_for_reaction36_2(S2_export_from_nuc_C4, S2_n, nuc)
   GO:0006611
37. reaction37: SMAD4_c [cyt] => SMAD4_n [nuc]
   rate = Function_for_reaction37_2(S4_c, S4_import_to_nuc_C4, cyt)
   GO:0006606
38. reaction38: SMAD4_n [nuc] => SMAD4_c [cyt]
   rate = Function_for_reaction38_2(S4_export_from_nuc_C4, S4_n, nuc)
   GO:0006611
39. reaction39: pSMAD2_c [cyt] => pSMAD2_n [nuc]
   rate = Function_for_reaction39_2(S2_import_to_nuc_C4, cyt, pS2_c)
   GO:0006606
40. reaction40: pSMAD2_n [nuc] => pSMAD2_c [cyt]
   rate = Function_for_reaction40_2(S2_export_from_nuc_C4, nuc, pS2_n)
   GO:0006611
41. reaction41: pS2_pS2_S4_c [cyt] => pS2_pS2_S4_n [nuc]
   rate = Function_for_reaction41_2(Trimer_import_to_nuc, cyt, pS2_pS2_S4_c)
   GO:0006606
42. reaction42: pS2_pS2_pS2_c [cyt] => pS2_pS2_pS2_n [nuc]
   rate = Function_for_reaction42(Trimer_import_to_nuc, cyt, pS2_pS2_pS2_c)
   GO:0006606
43. reaction43: pSMAD2_n [nuc] => SMAD2_n [nuc]
   rate = nuc * k_Dephos_C4 * pS2_n
44. reaction44: pS2_pS2_S4_n [nuc] => pSMAD2_n [nuc] + SMAD2_n [nuc] + SMAD4_n [nuc]
   rate = nuc * Function_for_reaction44_2(index_trimer_dephos, k_Dephos_C4, pS2_pS2_S4_n)
45. reaction45: (nothing) => SMAD2_c [cyt]
   rate = cyt * Function_for_reaction45_2(S2_export_from_nuc_C4, S2_import_to_nuc_C4, S2_total_C4, kdeg_S2)
46. reaction46: (nothing) => SMAD4_c [cyt]
   rate = cyt * Function_for_reaction46_2(S4_export_from_nuc_C4, S4_import_to_nuc_C4, S4_total_C4, kdeg_S4)
47. reaction47: (nothing) => TGFb_TGFR1_surface [cyt]
   rate = cyt * Function_for_reaction47_2(R1_total_C4, index_k_out_1_relative_speed_C4, k_in_R1_C4, kdeg_R1)
48. reaction48: (nothing) => TGFb_TGFR2_surface [cyt]
   rate = cyt * Function_for_reaction48_0(R2_total_C4, index_k_out_2_relative_speed_C4, k_in_R2_C4, kdeg_R2)
49. reaction51: (nothing) => SMAD7_mRNA1 [nuc]
   modifier: pS2_pS2_S4_n [nuc] (raises the rate)
   rate = nuc * Function_for_reaction51_2(DRB, K_mran, S7KD, hill_fact1, k_induced_S7_production_C4, mRNA_prod_C4, pS2_pS2_S4_n)
   GO:0009299
50. reaction52: SMAD7_mRNA1 [nuc] => SMAD7_mRNA [cyt]
   rate = Function_for_reaction52_3(Smad7mRNA1, export_cytoplasm, nuc)
   GO:0006397
51. reaction53: (nothing) => SMAD7 [cyt]
   modifier: SMAD7_mRNA [cyt] (raises the rate)
   rate = cyt * Function_for_reaction53_0(Smad7mRNA, k_S7_protein_C4)
   GO:0009299
52. reaction54: SMAD2_c [cyt] => (nothing)
   rate = cyt * kdeg_S2 * S2_c
53. reaction55: SMAD2_n [nuc] => (nothing)
   rate = nuc * kdeg_S2 * S2_n
54. reaction56: pSMAD2_n [nuc] => (nothing)
   rate = nuc * kdeg_S2 * pS2_n
55. reaction57: pSMAD2_c [cyt] => (nothing)
   rate = cyt * kdeg_S2 * pS2_c
56. reaction58: SMAD4_c [cyt] => (nothing)
   rate = cyt * kdeg_S4 * S4_c
57. reaction59: SMAD4_n [nuc] => (nothing)
   rate = nuc * kdeg_S4 * S4_n
58. reaction60: pS2_pS2_S4_c [cyt] => pSMAD2_c [cyt] + SMAD4_c [cyt]
   rate = cyt * kdeg_S2 * pS2_pS2_S4_c
59. reaction61: pS2_pS2_S4_c [cyt] => 2 pSMAD2_c [cyt]
   rate = cyt * kdeg_S4 * pS2_pS2_S4_c
60. reaction62: pS2_pS2_pS2_c [cyt] => 2 pSMAD2_c [cyt]
   rate = cyt * kdeg_S2 * pS2_pS2_pS2_c
61. reaction63: pS2_pS2_S4_n [nuc] => pSMAD2_n [nuc] + SMAD4_n [nuc]
   rate = nuc * kdeg_S2 * pS2_pS2_S4_n
62. reaction64: pS2_pS2_S4_n [nuc] => 2 pSMAD2_n [nuc]
   rate = nuc * kdeg_S4 * pS2_pS2_S4_n
63. reaction65: pS2_pS2_pS2_n [nuc] => 2 pSMAD2_n [nuc]
   rate = nuc * kdeg_S2 * pS2_pS2_pS2_n
64. reaction66: SMAD7_mRNA1 [nuc] => (nothing)
   rate = nuc * kmRNA1deg_S7 * Smad7mRNA1
65. reaction67: SMAD7_mRNA [cyt] => (nothing)
   rate = cyt * kmRNAdeg_S7 * Smad7mRNA
66. reaction68: SMAD7 [cyt] => (nothing)
   rate = cyt * kdeg_S7 * S7

Rules and equations
- NUC_CYT_SMAD2 = (2 * pS2_pS2_S4_n + pS2_n + S2_n + 3 * pS2_pS2_pS2_n) / (2 * pS2_pS2_S4_c + pS2_c + S2_c + 3 * pS2_pS2_pS2_c)

Functions
- Function_for_reaction32_3(index_kb_homotrimer, kb_trimmer, pS2_pS2_pS2_c) = index_kb_homotrimer * kb_trimmer * pS2_pS2_pS2_c
- Function_for_reaction45_2(S2_export_from_nuc_C4, S2_import_to_nuc_C4, S2_total_C4, kdeg_S2) = S2_total_C4 * (S2_import_to_nuc_C4 * kdeg_S2 + S2_export_from_nuc_C4 * kdeg_S2 + kdeg_S2^2) / (2 * S2_import_to_nuc_C4 + S2_export_from_nuc_C4 + kdeg_S2)
- Function_for_reaction8(Active_Rec, index_kb_R1, kf_R1_activation) = Active_Rec * index_kb_R1 * kf_R1_activation
- Function_for_reaction16(Inactive_Rec, index_induced_ligand_deg, kin_deg_Ligand) = Inactive_Rec * index_induced_ligand_deg * kin_deg_Ligand
- Function_for_reaction21_1(TGFb_R2_endo, index_k_out_2_relative_speed_C4, k_in_R2_C4) = TGFb_R2_endo * index_k_out_2_relative_speed_C4 * k_in_R2_C4
- Function_for_reaction35_2(S2_c, S2_import_to_nuc_C4, cyt) = cyt * S2_c * S2_import_to_nuc_C4
- Function_for_reaction38_2(S4_export_from_nuc_C4, S4_n, nuc) = nuc * S4_n * S4_export_from_nuc_C4
- Function_for_reaction20_1(TGFb_R1_endo, index_k_out_1_relative_speed_C4, k_in_R1_C4) = TGFb_R1_endo * index_k_out_1_relative_speed_C4 * k_in_R1_C4
- Function_for_reaction15(Inactive_Rec, index_seq_kb, kf_Seq_S7_Rec) = Inactive_Rec * index_seq_kb * kf_Seq_S7_Rec
- Function_for_reaction1(TGFb, TGFb_R2_surface, k_medium, kf_R2_activation) = TGFb * TGFb_R2_surface * kf_R2_activation / k_medium
- Function_for_reaction6(Active_R2, index_kb_R2, k_medium, kf_R2_activation) = Active_R2 * index_kb_R2 * kf_R2_activation / k_medium
- Function_for_reaction26(Active_Rec_endo, S2_c, k_phosphorylation) = Active_Rec_endo * S2_c * k_phosphorylation
- Function_for_reaction52_3(Smad7mRNA1, export_cytoplasm, nuc) = nuc * Smad7mRNA1 * export_cytoplasm
- Function_for_reaction34_2(index_kb_homotrimer, kb_trimmer, pS2_pS2_pS2_n) = index_kb_homotrimer * kb_trimmer * pS2_pS2_pS2_n
- Function_for_reaction2(TGFb, TGFb_R2_surface, kf_R2_activation) = TGFb * TGFb_R2_surface * kf_R2_activation
- Function_for_reaction36_2(S2_export_from_nuc_C4, S2_n, nuc) = nuc * S2_n * S2_export_from_nuc_C4
- Function_for_reaction53_0(Smad7mRNA, k_S7_protein_C4) = Smad7mRNA * k_S7_protein_C4
- Function_for_reaction40_2(S2_export_from_nuc_C4, nuc, pS2_n) = nuc * S2_export_from_nuc_C4 * pS2_n
- Function_for_reaction37_2(S4_c, S4_import_to_nuc_C4, cyt) = cyt * S4_c * S4_import_to_nuc_C4
- Function_for_reaction46_2(S4_export_from_nuc_C4, S4_import_to_nuc_C4, S4_total_C4, kdeg_S4) = S4_total_C4 * (S4_import_to_nuc_C4 * kdeg_S4 + S4_export_from_nuc_C4 * kdeg_S4 + kdeg_S4^2) / (2 * S4_import_to_nuc_C4 + S4_export_from_nuc_C4 + kdeg_S4)
- Function_for_reaction44_2(index_trimer_dephos, k_Dephos_C4, pS2_pS2_S4_n) = index_trimer_dephos * k_Dephos_C4 * pS2_pS2_S4_n
- Function_for_reaction22_1(Active_Rec, index_active_Rec_internalize_C4, k_in_R1_C4) = Active_Rec * index_active_Rec_internalize_C4 * k_in_R1_C4
- Function_for_reaction33_2(index_kf_homotrimer, kf_trimmer, pS2_n) = index_kf_homotrimer * kf_trimmer * pS2_n^3
- Function_for_reaction31_2(index_kf_homotrimer, kf_trimmer, pS2_c) = index_kf_homotrimer * kf_trimmer * pS2_c^3
- Function_for_reaction48_0(R2_total_C4, index_k_out_2_relative_speed_C4, k_in_R2_C4, kdeg_R2) = R2_total_C4 * k_in_R2_C4 * kdeg_R2^2 / (k_in_R2_C4 * kdeg_R2 + kdeg_R2^2 + index_k_out_2_relative_speed_C4 * k_in_R2_C4 * kdeg_R2)
- Function_for_reaction47_2(R1_total_C4, index_k_out_1_relative_speed_C4, k_in_R1_C4, kdeg_R1) = R1_total_C4 * k_in_R1_C4 * kdeg_R1^2 / (k_in_R1_C4 * kdeg_R1 + kdeg_R1^2 + index_k_out_1_relative_speed_C4 * k_in_R1_C4 * kdeg_R1)
- Function_for_reaction51_2(DRB, K_mran, S7KD, hill_fact1, k_induced_S7_production_C4, mRNA_prod_C4, pS2_pS2_S4_n) = DRB * S7KD * (mRNA_prod_C4 + k_induced_S7_production_C4 * pS2_pS2_S4_n^hill_fact1 / (K_mran^hill_fact1 + pS2_pS2_S4_n^hill_fact1))
- Function_for_reaction4(Active_R2, index_kb_R2, kf_R2_activation) = Active_R2 * index_kb_R2 * kf_R2_activation
- Function_for_reaction17(Inactive_Rec, index_induced_R2_deg, kdeg_R2) = Inactive_Rec * index_induced_R2_deg * kdeg_R2
- Function_for_reaction5(Active_R2, index_kb_R2, kf_R2_activation) = Active_R2 * index_kb_R2 * kf_R2_activation
- Function_for_reaction41_2(Trimer_import_to_nuc, cyt, pS2_pS2_S4_c) = cyt * Trimer_import_to_nuc * pS2_pS2_S4_c
- Function_for_reaction42(Trimer_import_to_nuc, cyt, pS2_pS2_pS2_c) = cyt * Trimer_import_to_nuc * pS2_pS2_pS2_c
- Function_for_reaction39_2(S2_import_to_nuc_C4, cyt, pS2_c) = cyt * S2_import_to_nuc_C4 * pS2_c
- Function_for_reaction3(TGFb, TGFb_R2_surface, kf_R2_activation) = TGFb * TGFb_R2_surface * kf_R2_activation

Parameters
DRB = 1; K_mran = 223.586; R1_total_C4 = 24.5066; R2_total_C4 = 24.4815; S2_export_from_nuc_C4 = 3.10181; S2_import_to_nuc_C4 = 0.52225; S2_total_C4 = 1315.13; S4_export_from_nuc_C4 = 0.233731; S4_import_to_nuc_C4 = 0.0251256; S4_total_C4 = 389.538; S7KD = 1; Trimer_import_to_nuc = 0.144035
export_cytoplasm = 0.0304373; hill_fact1 = 3.9863; index_active_Rec_internalize_C4 = 0.922504; index_induced_R2_deg = 1.00038; index_induced_ligand_deg = 2.72107; index_k_out_1_relative_speed_C4 = 0.284103; index_k_out_2_relative_speed_C4 = 0.13081; index_kb_R1 = 1.6129; index_kb_R2 = 8.70499; index_kb_homotrimer = 0.0163922; index_kf_homotrimer = 4.48579; index_seq_kb = 0.000865132
index_trimer_dephos = 2.61014; k_Dephos_C4 = 0.0704492; k_S7_protein_C4 = 0.191334; k_disso_Active_Rec = 0.0010394; k_in_R1_C4 = 0.40074; k_in_R2_C4 = 1.15271; k_induced_S7_production_C4 = 9.74384; k_medium = 2e+06; k_phosphorylation = 0.070156; kb_trimmer = 1.60773; kdeg_R1 = 0.0586584; kdeg_R2 = 0.00100039
kdeg_S2 = 0.000514084; kdeg_S4 = 0.00480203; kdeg_S7 = 0.00102402; kf_R1_activation = 4.98549; kf_R2_activation = 4.95559; kf_Seq_S7_Rec = 0.882455; kf_trimmer = 4.81425; kin_deg_Ligand = 0.720182; kmRNA1deg_S7 = 0.00523181; kmRNAdeg_S7 = 0.0990158; kout_deg_Ligand_100pM = 0.000361896; mRNA_prod_C4 = 0.00695852

Initial assignments
- TGFb_R1_surface = R1_total_C4 * kdeg_R1 * (kdeg_R1 + index_k_out_1_relative_speed_C4 * k_in_R1_C4) / (k_in_R1_C4 * kdeg_R1 + kdeg_R1^2 + index_k_out_1_relative_speed_C4 * k_in_R1_C4 * kdeg_R1)
- TGFb_R2_surface = R2_total_C4 * kdeg_R2 * (kdeg_R2 + index_k_out_2_relative_speed_C4 * k_in_R2_C4) / (k_in_R2_C4 * kdeg_R2 + kdeg_R2^2 + index_k_out_2_relative_speed_C4 * k_in_R2_C4 * kdeg_R2)
- TGFb_R1_endo = R1_total_C4 * k_in_R1_C4 * kdeg_R1 / (k_in_R1_C4 * kdeg_R1 + kdeg_R1^2 + index_k_out_1_relative_speed_C4 * k_in_R1_C4 * kdeg_R1)
- TGFb_R2_endo = R2_total_C4 * k_in_R2_C4 * kdeg_R2 / (k_in_R2_C4 * kdeg_R2 + kdeg_R2^2 + index_k_out_2_relative_speed_C4 * k_in_R2_C4 * kdeg_R2)
- S2_c = S2_total_C4 * (S2_export_from_nuc_C4 + kdeg_S2) / (2 * S2_import_to_nuc_C4 + S2_export_from_nuc_C4 + kdeg_S2)
- S4_c = S4_total_C4 * (S4_export_from_nuc_C4 + kdeg_S4) / (2 * S4_import_to_nuc_C4 + S4_export_from_nuc_C4 + kdeg_S4)
- Smad7mRNA = export_cytoplasm * mRNA_prod_C4 / (2 * kmRNAdeg_S7 * (export_cytoplasm + kmRNA1deg_S7))
- Smad7mRNA1 = mRNA_prod_C4 / (export_cytoplasm + kmRNA1deg_S7)
- S7 = export_cytoplasm * k_S7_protein_C4 * mRNA_prod_C4 / (2 * kdeg_S7 * kmRNAdeg_S7 * (export_cytoplasm + kmRNA1deg_S7))
- S2_n = 2 * S2_total_C4 * S2_import_to_nuc_C4 / (2 * S2_import_to_nuc_C4 + S2_export_from_nuc_C4 + kdeg_S2)
- S4_n = 2 * S4_total_C4 * S4_import_to_nuc_C4 / (2 * S4_import_to_nuc_C4 + S4_export_from_nuc_C4 + kdeg_S4)